Organism: Homo sapiens
Type: enzyme
Location: Secreted
General function: Involved in receptor binding
Specific function: Fibrinogen has a double function:yielding monomers that polymerize into fibrin and acting as a cofactor in platelet aggregation
Domains: Fib_alpha (PF08702), Fibrinogen_C (PF00147)

Pathways
Acenocoumarol Action Pathway (SMP00269); Alteplase Action Pathway (SMP00280); Aminocaproic Acid Action Pathway (SMP00286); Anistreplase Action Pathway (SMP00281); Aprotinin Action Pathway (SMP00288); Ardeparin Action Pathway (SMP00275); Argatroban Action Pathway (SMP00276); Bivalirudin Action Pathway (SMP00277); Coagulation (SMP00586); Dicoumarol Action Pathway (SMP00656); Dicumarol Action Pathway (SMP00270); Enoxaparin Action Pathway (SMP00272); Fondaparinux Action Pathway (SMP00273); Heparin Action Pathway (SMP00274); Lepirudin Action Pathway (SMP00278); Phenindione Action Pathway (SMP00655); Phenprocoumon Action Pathway (SMP00271); Reteplase Action Pathway (SMP00285); Streptokinase Action Pathway (SMP00282); Tenecteplase Action Pathway (SMP00283); Tranexamic Acid Action Pathway (SMP00287); Urokinase Action Pathway (SMP00284); Warfarin Action Pathway (SMP00268); Ximelagatran Action Pathway (SMP00279)

Associated metabolites
Sucralfate (PMID 6892775); Fibrin

Gene Ontology
Component: extracellular region part; fibrinogen complex; extracellular space; protein complex; macromolecular complex
Function: protein binding, bridging; receptor binding; binding; protein binding
Process: platelet activation; cellular process; biological regulation; regulation of biological process; regulation of cellular process; signal transduction; protein complex assembly; cellular component organization; cell activation; protein polymerization; cellular component organization or biogenesis; cellular protein complex assembly; macromolecular complex assembly; cellular component assembly

References
PMID 19159218, PMID 14702039, PMID 15489334, PMID 16335952, PMID 14760718, PMID 18780401, PMID 10391209, PMID 16263699, PMID 6688357, PMID 2990550, PMID 8509453, PMID 1685103, PMID 6689067, PMID 6092346, PMID 7654933, PMID 7306501, PMID 6575689, PMID 936108, PMID 6860649, PMID 1892842, PMID 11307817, PMID 6383194, PMID 6592597, PMID 6451630, PMID 6326808, PMID 6325435, PMID 3160702, PMID 6933547, PMID 2143188, PMID 9016719, PMID 9207064, PMID 9333233, PMID 9628725, PMID 10074346, PMID 2496144, PMID 1421174, PMID 2257302, PMID 2328317, PMID 8400260, PMID 2971046, PMID 2819242, PMID 3708159, PMID 7841300, PMID 8080993, PMID 2738036, PMID 2971042, PMID 1455400, PMID 1733971, PMID 8470043, PMID 3337908, PMID 2071611, PMID 3563970, PMID 2976995, PMID 11435303, PMID 11986213

Protein: Fibrinogen gamma chain (gene FGG, UniProt P02679, HMDBP01954, locus 4q28)